Summary of TNFR signalling
A role for tumor necrosis factor-α in ischemia and ischemic preconditioning. Orla Watters, et al. J Neuroinflammation. 2011;8:87-87. PMC3161872, Figure 1

Summary of TNFR signalling. TNF-α has two receptors TNFR1 (R1) and TNFR2 (R2) which are co-expressed on both neuronal and glial membranes. Activation of TNFR1 predominantly results in the initiation of caspases involved in apoptosis. For this reason, this receptor is known as the 'death receptor'. However, association of the death domain of this receptor with TRAF-2 can lead to the activation of NFkB gene transcription and upregulation of neuroprotective mediators such as the calcium chelator, calbindin, and the superoxide scavenger, manganese superoxide dismutase (MnSOD). This pathway is also shared with TNFR2 downstream signalling.

Text mining of the figure suggests these Homo sapiens genes: TNF, TRADD, TRAF2, FADD
